Lipoyl synthase, mitochondrial (gene LIAS, UniProt Q5BIP7, BMDBP00396)

Organism: Bos taurus
Type: enzyme
EC: 2.8.1.8
General function: Coenzyme transport and metabolism
Specific function: Catalyzes the radical-mediated insertion of two sulfur atoms into the C-6 and C-8 positions of the octanoyl moiety bound to the lipoyl domains of lipoate-dependent enzymes, thereby converting the octanoylated domains into lipoylated derivatives.

Associated metabolites:
Iron; L-Methionine; S-Adenosylmethionine; 5'-Deoxyadenosine

Pathways:
Protein lipoylation via endogenous pathway; Protein modification; Protein N(6)-(lipoyl)lysine from octanoyl-[acyl-carrier-protein]: step 2/2